Complex: NBN–RNF8-VRK1 complex
Species: Homo sapiens
Database: CORUM
Purification: coimmunoprecipitation
Reference: PMID 26869104

Subunits (3):
- NBN (nibrin): Nibrin
- RNF8 (ring finger protein 8): E3 ubiquitin-protein ligase RNF8
- VRK1 (VRK serine/threonine kinase 1): Serine/threonine-protein kinase VRK1
